Class: enzyme

Members:
Dipeptidyl-peptidase 7: DPP7 (dipeptidyl peptidase 7)
Prolylcarboxypeptidase: PRCP (prolylcarboxypeptidase)

Target family: S28: Lysosomal Pro-Xaa carboxypeptidase